An enzyme

Reaction
- 2-O-(alpha-D-mannopyranosyl)-D-glycerate + H2O = D-mannopyranose + D-glycerate

Reactions in KEGG
- 2-O-(alpha-D-Mannosyl)-D-glycerate + H2O <=> D-Mannose + D-Glycerate (R12095)

Substrates
- 2-O-(alpha-D-mannopyranosyl)-D-glycerate; H2O

Products
- D-mannopyranose; D-glycerate

The enzyme described above: mannosylglycerate hydrolase
EC 3.2.1.170
Class: Hydrolases > Glycosylases > Glycosidases, i.e. enzymes that hydrolyse O- and S-glycosyl compounds
Systematic name: 2-O-(alpha-D-mannopyranosyl)-D-glycerate D-mannohydrolase
Also called: MgH

Comment
- The enzyme occurs in thermophilic bacteria and has been characterized in Thermus thermophilus and Rubrobacter radiotolerans. It also has been identified in the moss Selaginella moellendorffii.

Orthologs
- mannosylglycerate hydrolase (mgh, K25649)

History
- EC 3.2.1.170 created 2011, modified 2018

References
- Alarico S et al. A new bacterial hydrolase specific for the compatible solutes alpha-D-mannopyranosyl-(1->2)-D-glycerate and alpha-D-glucopyranosyl-(1->2)-D-glycerate. Enzyme Microb Technol 52:77-83 (2013) PMID:23273275
- Nobre A et al. The plant Selaginella moellendorffii possesses enzymes for synthesis and hydrolysis of the compatible solutes mannosylglycerate and glucosylglycerate. Planta 237:891-901 (2013) PMID:23179444
